The Cadmium Tolerance Efflux Pump (CTEP) Family (TC 9.A.43)
===========================================================

Transporter Classification Database family. Class 9: Incompletely Characterized Transport Systems; subclass 9.A: Recognized transporters of unknown biochemical mechanism. Superfamily: Ankyrin Repeat Domain-containing (Ank) Superfamily. 16 transport systems.

9.A.43.1.1  Cd2+ tolerance factor, TaTM20, a hydrophobic polypeptide of 889 amino acids, containing 20 transmembrane domains arranged as a 5-fold internal repeating unit of 4 transmembrane domains each (Kim et al., 2008). The 4 TMS repeat has been referred to as the pfam13962 or PGG domain. The PGG domain is named for the conserved sequence motif found at the start of the domain.The protein appears to function as a Cd2+ exporter, possibly using the pmf and functioning as a secondary carrier (see family description).
  Example: Cd2+ tolerance factor of Triticum aestivum (Q2MJU2) [Plants]
  Substrates: cadmium(2+)
  Protein: LOC778418 (Q2MJU2) - Triticum aestivum
  PMIDs: 18411273

9.A.43.1.2  Uncharacterized protein of 175 aas and 4 TMSs.
  Example: UP of Glycine max (Soybean) (Glycine hispida)
  Protein: LOC100500285 (C6T192) - Uncharacterized protein - Glycine max (Soybean) - 4 TMS

9.A.43.1.3  Uncharacterized protein of 459 aas and 4 C-terminal TMSs.
  Example: UP of Solanum lycopersicum (Tomato) (Lycopersicon esculentum)
  Protein: K4CL21 - Uncharacterized protein - Solanum lycopersicum (Tomato) - 3 TMS

9.A.43.1.4  Uncharacterized protein of 179 aas and 4 TMSs.
  Example: UP of Populus trichocarpa (Western balsam poplar) (Populus balsamifera subsp. trichocarpa)
  Protein: U5GXK3 - Uncharacterized protein - Populus trichocarpa (Western balsam poplar) - 4 TMS

9.A.43.1.5  Embryogeneis transmembrane protein of 275 aas and 4 TMSs
  Example: E-TMP of Zea mays (Maize)
  Protein: LOC100273376 (B4FV28) - Embryogeneis transmembrane protein - Zea mays (Maize) - 4 TMS

9.A.43.1.6  Embryogenesis transmembrane protein of 1276 aas and 20 TMSs, E-TMP or TM20. It is present in differentiating provascular cells in rice and maize embryos, and has a polarized distribution within the cell in the more differentiated stages of development, and modifieds transport properties when injected into frog oocytes (Jahrmann et al. 2005).
  Example: E-TMP of Oryza sativa subsp. japonica (Rice)
  Protein: Q5Z575 - Putative embryogenesis transmembrane protein - Oryza sativa subsp. japonica (Rice) - 21 TMS

9.A.43.1.7  Embryogenesis transmembrane protein of 275 aas and 6 TMSs
  Example: E-TMP of Oryza sativa subsp. japonica (Rice)
  Protein: Q2R8Q6 - Embryogenesis transmembrane protein, putative - Oryza sativa subsp. japonica (Rice) - 6 TMS

9.A.43.1.8  Uncharacterized protein of 227 aas and 5 TMSs.
  Example: UP of Triticum urartu (Red wild einkorn) (Crithodium urartu)
  Protein: M7Z0P9 - Uncharacterized protein - Triticum urartu (Red wild einkorn) - 5 TMS

9.A.43.1.9  Embryogenesis transmembrane protein Dek34 or TM20 of 1,389 aas and 21 TMSs in a 1 + 4 + 4 + 4 + 4 + 4 TMS arrangement, where each 4 TMS repeat unit has a 1 + 3 TMS arrangement. TM20 is present in differentiating provascular cells in maize embryos. The protein has a polarized distribution within the cell in the more differentiated stages of development. Xenopus laevis oocytes microinjected with TM20 appear to show modified transport activities across the plasma membrane (Jahrmann et al. 2005).
  Example: TM20 of Zea mays (Maize)
  Substrates: cadmium(2+)
  Protein: O24564 - Embryogenesis transmembrane protein - Zea mays (Maize) - 21 TMS

9.A.43.1.10  Uncharacterized protein of 464 aas and 4 C-terminal TMSs (residues 300 - 450). The N-terminal domain is an ankyrin domain, showing extensive similarity to members of TC families 1.A.4 (TRP-CC) and 8.A.28 (Ankyrin domain proteins). The C-terminal TMSs are in a 1 + 3 TMS arrangement as is true of other members of the TC# 9.A.43 (CTEP) family.
  Example: UP of Acer yangbiense
  Protein: TXG62012 - TXG62012.1 hypothetical protein EZV62_013375 - Acer yangbiense - 4 TMS

9.A.43.1.11  Uncharacterized protein of 219 aas and 4 C-terminal TMSs.
  Example: UP of Panicum miliaceum
  Protein: RLN19043.1 - hypothetical protein C2845_PM02G30370 - Panicum miliaceum - 3 TMS

9.A.43.1.12  Uncharacterized ankyrin repeat family protein of 574 aas and 4 C-terminal TMSs. Other TMSs may be present in the large N-terminal ankyrin domain. This protein, and many others, share domains with 9.A.43 and 8.A.28, due to the ankyrin domains.
  Example: Ankyrin repeat protein of Arabidopsis thaliana
  Protein: AT1G10340 (F4I4B0) - Ankyrin repeat family protein - Arabidopsis thaliana (Mouse-ear cress) - 6 TMS

9.A.43.1.13  Uncharacterized protein of 222 aas and 4 C-terminal TMSs.
  Example: UP of Brachypodium distachyon
  Protein: KQJ85610.1 - hypothetical protein BRADI_4g00570v3 - Brachypodium distachyon - 4 TMS

9.A.43.1.14  The accelerated cell death 6, ACD6, of 670 aas and 5 C-terminal TMSs. It is an activator of the defense response against virulent pathogens, including bacteria, fungi and oomycetes, that acts in a positive feedback loop with the defense signal salicylic acid (SA) (Lu et al. 2009).It regulates the salicylic acid (SA) signaling pathway leading to cell death and modulating cell fate (e.g. cell enlargement and/or cell division) (Lu et al. 2003). In response to SA signaling, it triggers the accumulation of FLS2 at the plasma membrane, thus priming defenses (Zhang et al. 2014). Irt it is involved in SA-dependent freezing signaling and tolerance (Miura and Ohta 2010). Information exchange between the ankyrin and transmembrane domains may be involved in activating defense signaling (Lu et al. 2005).
  Example: ACD6 of Arabidopsis thaliana
  Protein: ACD6 (Q8LPS2) - Protein ACCELERATED CELL DEATH 6 - Arabidopsis thaliana (Mouse-ear cress) - 5 TMS - Cell membrane / Multi-pass membrane protein

9.A.43.1.15  Uncharacterized ankyrin domain-containing protein of 210 aas and 4 TMSs. Overlapping regions of homology with other members of this family as well as with TC# 9.B.257 seems likely but have not been demonstrated.
  Example: UP of Arachis duranensis
  Protein: XP_015973699.1 - uncharacterized protein LOC107496887 - Arachis duranensis - 3 TMS

9.A.43.1.16  
  Substrates: calcium(2+)
  Protein: QNQ73369